RCE1 (SGD:S000004887)
Organism: Saccharomyces cerevisiae S288C
Type: Gene Ontology causal activity model

Annotated activities:
- RCE1 has metalloendopeptidase activity; input MFA1 [direct assay: PMID 17942791]
- RCE1 acts in CAAX-box protein processing (input MFA2) [mutant phenotype: PMID 16361710]
- RCE1 acts in CAAX-box protein processing (input MFA1) [genetic interaction, mutant phenotype: PMID 16361710, PMID 9065405]
- RCE1 acts in peptide pheromone maturation (input MFA1) [genetic interaction: PMID 10825201]
- RCE1 acts in CAAX-box protein processing [genetic interaction: PMID 9065405]
Other statements:
- RCE1 (located in endoplasmic reticulum membrane) [direct assay: PMID 9736709]
- RCE1 (located in endoplasmic reticulum) [high throughput direct assay: PMID 26928762]